UTP6: innate immunity interactions
Curated in InnateDB. Organism: Homo sapiens.

RNF2 (RING1B) physically associates with UTP6 (physical association). anti bait coimmunoprecipitation, epithelial cell, prostate gland, PMID 24457600